Regulatory mechanisms of deer antler extracellular vesicles in multilevel tissue repair: a state-of-the-art review
Regulatory mechanisms of deer antler extracellular vesicles in multilevel tissue repair: a state-of-the-art review. Lei Yuan, et al. Front Pharmacol. 2026 Feb 19;17(NA). PMC12960187, F3

Schematic diagram of the multi-pathway regulatory model mediated by deer antler EVs promoting tissue repair (Note: In addition to describing the primary signalling pathways with direct effects, this article also presents other indirect or potentially interconnected signalling pathways in the diagram)

Automatic matches of the figure's words to Homo sapiens gene names (unchecked): SMAD2, SMAD3, TLR4, GRB2, SOS1, RHOA, PTEN, RAC1, CDC42, CCND1, RBPJ, FAS
Automatic matches of the figure's words to Mus musculus gene names (unchecked): Smad2, Smad3, Tlr4, Grb2, Sos1, Rhoa, Pten, ras, Rac1, Cdc42, Ccnd1, Rbpj, Fas
